G beta:gamma signalling through CDC42

Organism: Homo sapiens
Source: Reactome R-HSA-8964616

Part of: G-protein beta:gamma signalling

G-Protein Coupled Receptors (GPCR) sense extracellular signals and activate different Guanine nucleotide binding proteins (G-proteins) that have alpha, beta and gamma subunits. Upon activation, the alpha subunit of G-proteins dissociates from beta-gamma and the both are then free to regulate downstream effectors. Serine/threonine-protein kinase PAK 1 binds with Rho guanine nucleotide exchange factor 6 (ARHGEF6, PIX-Alpha) in the cytosol and is subsequently translocated by the G-protein beta-gamma complex to the plasma membrane. Here, ARHGEF6 activates Cell division control protein 42 homolog (CDC42) by acting as a GEF. Once active, CDC42 can facilitate the activation of PAK1. CDC42 is known to be involved in epithelial cell polarization processes.
PMID: 12887923

Steps in order:

(1) PAK1 binds ARHGEF6
G-Protein Coupled Receptors (GPCR) sense extracellular signals and activate different Guanine nucleotide binding proteins (G-proteins) that have alpha, beta and gamma subunits. Upon activation, the alpha subunit of G-proteins dissociates from beta-gamma and the both are then free to regulate downstream effectors. Serine/threonine-protein kinase PAK 1 can directly bind with Rho guanine nucleotide exchange factor 6 (ARHGEF6, PIX-Alpha) in the cytosol. This complex is then translocated to the plasma membrane where Cell division control protein 42 homolog (CDC42) is activated. CDC42 is known to be involved in epithelial cell polarization processes.
Inputs: PAK1 + ARHGEF6
Outputs: PAK1:ARHGEF6
Takes place in: cytosol
Where:
  PAK1:ARHGEF6 = complex of PAK1, ARHGEF6
PMID: 12887923
Followed by: step 2

(2) PAK1:ARHGEF6 complex binds G-protein beta-gamma complex
G-Protein Coupled Receptors (GPCR) sense extracellular signals and activate different Guanine nucleotide binding proteins (G-proteins) that have alpha, beta and gamma subunits. Upon activation, the alpha subunit of G-proteins dissociates from beta-gamma and the both are then free to regulate downstream effectors. Serine/threonine-protein kinase PAK 1 binds with Rho guanine nucleotide exchange factor 6 (ARHGEF6, PIX-Alpha) in the cytosol. PAK1 in this complex then binds to G-protein beta-gamma complex and facilitates the translocation of PAK1:ARHGEF6 complex to the plasma membrane, where Cell division control protein 42 homolog (CDC42) is activated. CDC42 is known to be involved in epithelial cell polarization processes.
Inputs: PAK1:ARHGEF6 [cytosol] + G-protein beta-gamma complex [plasma membrane]
Outputs: G-protein beta-gamma complex:PAK1:ARHGEF6 [plasma membrane]
Where:
  G-protein beta-gamma complex = complex of G-protein gamma subunit, GNB
  G-protein gamma subunit = any of GNG2, GNG3, GNG4, GNG5, GNG7, GNG8, GNGT2, GNG10, GNG11, GNG12, GNG13, GNGT1
  GNB = any of GNB1, GNB2, GNB3, GNB4, GNB5
  G-protein beta-gamma complex:PAK1:ARHGEF6 = complex of PAK1:ARHGEF6, G-protein beta-gamma complex
PMID: 12887923
Follows, from another pathway: Dissociation of the Prostacyclin receptor:Gs complex (in Prostacyclin signalling through prostacyclin receptor); Dissociation of the P2Y purinoceptor 12:Gi complex (in ADP signalling through P2Y purinoceptor 12); Dissociation of the P2Y purinoceptor 1:Gq complex (in ADP signalling through P2Y purinoceptor 1); Thrombin-activated PARs:Gq (active) dissociate (in Thrombin signalling through proteinase activated receptors (PARs)); Thrombin-activated PARs:G12/13 (active) dissociate (in Thrombin signalling through proteinase activated receptors (PARs)); The Ligand:GPCR:Gs complex dissociates (in G alpha (s) signalling events); The Ligand:GPCR:Gi complex dissociates (in G alpha (i) signalling events); The Ligand:GPCR:Gz complex dissociates (in G alpha (z) signalling events); The Ligand:GPCR:Gq complex dissociates (in G alpha (q) signalling events); The Ligand:GPCR:G12/13 complex dissociates (in G alpha (12/13) signalling events); G-protein subunits dissociate from WNT:FZD complex (in Ca2+ pathway)
Followed by: step 3

(3) CDC42 binds GNB/GNG:PAK1:ARHGEF6 complex
G-Protein Coupled Receptors (GPCR) sense extracellular signals and activate different Guanine nucleotide binding proteins (G-proteins) that have alpha, beta and gamma subunits. Upon activation, the alpha subunit of G-proteins dissociates from beta-gamma and the both are then free to regulate downstream effectors. Serine/threonine-protein kinase PAK 1 binds with Rho guanine nucleotide exchange factor 6 (ARHGEF6, PIX-Alpha) in the cytosol and is subsequently translocated by the G-protein beta-gamma complex to the plasma membrane. Here, the GTPase Cell division control protein 42 homolog (CDC42) binds with this complex, following which ARHGEF6 activates CDC42. CDC42 is known to be involved in epithelial cell polarization processes.
Inputs: G-protein beta-gamma complex:PAK1:ARHGEF6 + CDC42
Outputs: G-protein beta-gamma complex:PAK1:ARHGEF6:CDC42
Takes place in: plasma membrane
Where:
  G-protein beta-gamma complex:PAK1:ARHGEF6:CDC42 = complex of G-protein beta-gamma complex:PAK1:ARHGEF6, CDC42
PMID: 12887923
Followed by: step 4

(4) CDC42 in GNB/GNG:PAK1:ARHGEF6:CDC42 is activated
G-Protein Coupled Receptors (GPCR) sense extracellular signals and activate different Guanine nucleotide binding proteins (G-proteins) that have alpha, beta and gamma subunits. Upon activation, the alpha subunit of G-proteins dissociates from beta-gamma and the both are then free to regulate downstream effectors. Serine/threonine-protein kinase PAK 1 binds with Rho guanine nucleotide exchange factor 6 (ARHGEF6, PIX-Alpha) in the cytosol and is subsequently translocated by the G-protein beta-gamma complex to the plasma membrane. Here, the GTPase Cell division control protein 42 homolog (CDC42) binds with this complex. Subsequently, ARHGEF6 acts as a GEF for CDC42 and facilitates the activation of CDC42. CDC42 is known to be involved in epithelial cell polarization processes.
Inputs: G-protein beta-gamma complex:PAK1:ARHGEF6:CDC42
Outputs: G-protein beta-gamma complex:PAK1:ARHGEF6:Active CDC42
Takes place in: plasma membrane
Enzyme or catalyst: G-protein beta-gamma complex:PAK1:ARHGEF6:CDC42, guanyl-nucleotide exchange factor activity (active unit: ARHGEF6)
Where:
  G-protein beta-gamma complex:PAK1:ARHGEF6:Active CDC42 = complex of G-protein beta-gamma complex:PAK1:ARHGEF6, CDC42-GTP
  CDC42-GTP = complex of GTP, CDC42
PMID: 12887923
Followed by: step 5

(5) PAK1 in GNB/GNG:PAK1:ARHGEF6:Active CDC42 is activated
G-Protein Coupled Receptors (GPCR) sense extracellular signals and activate different Guanine nucleotide binding proteins (G-proteins) that have alpha, beta and gamma subunits. Upon activation, the alpha subunit of G-proteins dissociates from beta-gamma and the both are then free to regulate downstream effectors. Serine/threonine-protein kinase PAK 1 binds with Rho guanine nucleotide exchange factor 6 (ARHGEF6, PIX-Alpha) in the cytosol and is subsequently translocated by the G-protein beta-gamma complex to the plasma membrane. Here, ARHGEF6 activates the GTPase Cell division control protein 42 homolog (CDC42) by acting as a GEF. Upon activation, CDC42 facilitates the activation of PAK1 by exposing its catalytic domains. PAK1 is a signalling entity playing a key role in cytoskeleton dynamics, cell adhesion, migration, proliferation, apoptosis, mitosis, and vesicle-mediated transport processes.
Inputs: G-protein beta-gamma complex:PAK1:ARHGEF6:Active CDC42
Outputs: G-protein beta-gamma complex:Active PAK1:ARHGEF6:Active CDC42
Takes place in: plasma membrane
Where:
  G-protein beta-gamma complex:Active PAK1:ARHGEF6:Active CDC42 = complex of CDC42-GTP, G-protein beta-gamma complex:Active PAK1:ARHGEF6
  G-protein beta-gamma complex:Active PAK1:ARHGEF6 = complex of Active PAK1:ARHGEF6, G-protein beta-gamma complex
  Active PAK1:ARHGEF6 = complex of Active PAK1, ARHGEF6
PMID: 12887923
Followed by: step 6

(6) Active PAK1 and Active CDC42 dissociates from GNB/GNG:PAK1:ARHGEF6:CDC42 complex
G-Protein Coupled Receptors (GPCR) sense extracellular signals and activate different Guanine nucleotide binding proteins (G-proteins) that have alpha, beta and gamma subunits. Upon activation, the alpha subunit of G-proteins dissociates from beta-gamma and the both are then free to regulate downstream effectors. Serine/threonine-protein kinase PAK 1 binds with Rho guanine nucleotide exchange factor 6 (ARHGEF6, PIX-Alpha) in the cytosol and is subsequently translocated by the G-protein beta-gamma complex to the plasma membrane. Here, ARHGEF6 activates Cell division control protein 42 homolog (CDC42) by acting as a GEF. Once active, CDC42 can facilitate the activation of PAK1. At this stage the whole complex dissociates to release the active CDC42 and active PAK1. CDC42 is known to be involved in epithelial cell polarization processes. PAK1 plays an important role in cytoskeleton dynamics and cell adhesion.
Inputs: G-protein beta-gamma complex:Active PAK1:ARHGEF6:Active CDC42 [plasma membrane]
Outputs: Active PAK1 [cytosol] + CDC42-GTP [plasma membrane] + ARHGEF6 [cytosol] + G-protein beta-gamma complex [plasma membrane]
PMID: 12887923

Members (20): ARHGEF6, CDC42, GNB1, GNB2, GNB3, GNB4, GNB5, GNG10, GNG11, GNG12, GNG13, GNG2, GNG3, GNG4, GNG5, GNG7, GNG8, GNGT1, GNGT2, PAK1